# KCNA4 mutation
KEGG variant 3739v1, Homo sapiens
Type: Loss of function
Gene: KCNA4  potassium voltage-gated channel subfamily A member 4

[Variations]
  mutations; OmimVar: 176266

[Networks]
  IgSF CAM signaling (nt06546)

[Diseases]
  Microcephaly syndrome (H02132)

[References]
  Kaya N et al. KCNA4 deficiency leads to a syndrome of abnormal striatum, congenital cataract and intellectual disability. J Med Genet 53:786-792 (2016) doi:10.1136/jmedgenet-2015-103637
